retene
Poeciliopsis lucida, Comparative Toxicogenomics Database, MeSH C447880

Interactions in context:
- retene inhibits the reaction [Tetrachlorodibenzodioxin binds to AHR2 protein] (PMID 12223220)
